Pathway figure: cdc-42 regulates engulfment in response to PAT-2/CED-1–UIG-1 signaling
Paper: Small GTPase CDC-42 promotes apoptotic cell corpse clearance in response to PAT-2 and CED-1 in C. elegans. L J Neukomm, et al. Cell Death Differ. 2014 Jun;21(6):845-853. PMC4013519, Figure 5
Text mining of the figure suggests these Caenorhabditis elegans genes: pat-2, pat-3, ced-7, unc-112, ced-1, ced-6, uig-1, unc-73, ced-2, mig-2, tiam-1, cdc-42, abl-1, abi-1, ced-12, ced-5, srgp-1, ced-10

Caption: cdc-42 regulates engulfment in response to PAT-2/CED-1–UIG-1 signaling. Genetic model of cell corpse clearance in C. elegans. cdc-42 acts downstream of pat-2/3, downstream of or in parallel to the ced-1/6/7 pathway. See text for details. Components involved in phagosome maturation are not shown. GTPases, GEFs and GAP are shown in gray, orange and blue boxes, respectively. Dashed arrows indicate potential regulation
